# WIPF1
Type: protein
Organism: Homo sapiens
Identifier: O43516
Protein name: WAS/WASL-interacting protein family member 1

Targets:
1. WIPF1 up-regulates Early Endosome (complex) (indirect). PMID 19121306
2. WIPF1 up-regulates Endocytosis (phenotype) (indirect). PMID 19121306
3. WIPF1 up-regulates the activity of WASL by binding. PMID 10878810